Novel ZEB1-upregulated protein PRTG induced by Helicobacter pylori infection promotes gastric carcinogenesis through the cGMP/PKG signaling pathway
The novel ZEB1-upregulated protein PRTG induced by Helicobacter pylori infection promotes gastric carcinogenesis through the cGMP/PKG signaling pathway. Tian Xiang, et al. Cell Death Dis. 2021 Feb;12(2):150. PMC7862680, F7

H. pylori promotes ZEB1 stabilization and recruitment to PRTG promoter, and which resulted the upregulation of PRTG expression. Then, PRTG activated the subsequent cGMP/PKG signaling pathway to perform oncogenic activities. PKG inhibitor KT5823 antagonizes the effect of PRTG-induced gastric cancer progression and enhance the effect of chemotherapy.

Automatic matches of the figure's words to Homo sapiens gene names (unchecked): ZEB1, PRTG, VASP
